Pathway figure: Apoptosis and Epithelial Injury in the Lungs
Paper: Apoptosis and Epithelial Injury in the Lungs. Thomas R. Martin, et al. Proc Am Thorac Soc. 2005 Oct;2(3):214-220. PMC2713319, Figure 1.
Candidate Homo sapiens genes, from OCR of the figure and alias matching: FAS, FADD, BID

Caption: Cellular pathways that mediate apoptosis. A family of death receptors can initiate apoptosis, and their relative importance depends on the cell type. Two major pathways are shown here: the Fas receptor pathway and the receptor-independent mitochondrial pathway. The various membrane receptors share some components of the signaling pathways shown. DcR3 is unique, however, as it is a truncated receptor that does not signal. The soluble form of DcR3 functions as a decoy receptor that blocks receptor/ligand-mediated apoptosis.
